Organism: Escherichia coli K-12 MG1655
General function: response to heat
Specific function: Involved in the recycling of free 50S ribosomal subunits that still carry a nascent chain. Binds RNA more specifically than DNA. Binds with very high affinity to the free 50S ribosomal subunit. Does not bind it when it is part of the 70S ribosome.

Gene Ontology:
Function: cellular response to heat; DNA binding; response to heat; ribosomal large subunit binding; single-stranded RNA binding

Protein: Heat shock protein 15 (hslR, b3400, UniProt P0ACG8)